acetaldehyde biosynthesis I

Organism: Arabidopsis thaliana
Source: AraCyc 15.0

Reactions in order:
1. ethanol + NAD+ <=> acetaldehyde + NADH + H+ (EC 1.1.1.1; ALCOHOL-DEHYDROG-RXN)
   enzyme: alcohol dehydrogenase, encoded by ADH (AT1G77120.1); evidence: experimental, PMID 2277648

Genes (10): ADH1, HOT5, AT5G24760, AT5G42250, AT4G22110, AT1G64710, AT1G22430, AT1G32780, AT1G22440, SAG13

Identifier: PWY-6333
Synonyms: anoxic acetaldehyde biosynthesis; flooding related acetaldehyde biosynthesis
Pathway class: Acetaldehyde Biosynthesis
Linked pathways: pyruvate -> glycolysis I (from glucose 6-phosphate)
Evidence: experimental
References: PMID 12857811

Summary:
Acetaldehyde is one of the products that are released by plants into the atmosphere. This compound is reactive and of immense interest to atmospheric chemists, who are not able to account for large amounts of biogenic acetaldehyde [PMID 19538397]. 

This pathway describes the biosynthesis of acetaldehyde under flooding conditions. Under these conditions acetaldehyde is primarily emmited from the roots. One source of acetaldehyde is ethanol, which is produced under anoxic conditions. The ethanol is reduced to acetaldehyde by alcohol dehydrogenase enzymes.

Another source for acetaldehyde is pyruvate. The roots use glycosis as the main source of ATP under flooding, resulting in pyruvate formation. The pyruvate is decarboxylated by the pyruvate decarboxylase (PDC) to form acetaldehyde. Pyruvic decarboxylase (PDC) is essential for the survival of plants under anaerobic conditions [PMID 8806407]. 

Sequence comparison of cis-regulating signals of acetaldehyde dehydrogenase (adh) from different species such as Nicotiana tabacum, Pisum sativum and Zea mays showed that a short stretch of the promoter region may be involved in the anaerobic regulation of plant adh genes [PMID 3309331].
